EC 3.5.1.119: Pup amidohydrolase (BRENDA)
Reaction: [prokaryotic ubiquitin-like protein]-L-glutamine + H2O = [prokaryotic ubiquitin-like protein]-L-glutamate + NH3
Class: Hydrolases > Acting on carbon-nitrogen bonds, other than peptide bonds > In linear amides
Synonyms: deamidase of Pup, deamidase/depupylase Dop, depupylase, depupylase/deamidase, Dop, DPUP, Pup deamidase, Rv2112, Rv2112c
MetaCyc pathways: protein Pupylation and dePupylation

Striebel, F.; Imkamp, F.; ึzcelik, D.; Weber-Ban, E. Pupylation as a signal for proteasomal degradation in bacteria (2014), Biochim. Biophys. Acta, 1843, 103-113.
Organisms: Mycobacterium tuberculosis, Mycobacterium tuberculosis ATCC 25618
Protein: dop (P9WNU9) [Mycobacterium tuberculosis, Mycobacterium tuberculosis ATCC 25618]
Natural substrates and products: [prokaryotic ubiquitin-like protein]-L-glutamine + H2O -> [prokaryotic ubiquitin-like protein]-L-glutamate + NH3 (deamidase (Dop) renders prokaryotic ubiquitin-like protein Pup competent for conjugation to substrates, which is then carried out by the Pup-ligase PafA. Pupylation is a signal for proteasomal degradation in bacteria) [Mycobacterium tuberculosis, Mycobacterium tuberculosis ATCC 25618]
Substrates and products: N6-([prokaryotic ubiquitin-like protein]-gamma-L-glutamyl)-[protein]-L-lysine + H2O -> [prokaryotic ubiquitin-like protein]-L-glutamate + [protein]-L-lysine (the enzyme catalyzes the nucleophilic attack of water on the terminal carbonyl atom of Pup, releasing ammonium in the case of deamidation or the substrate lysine in case of depupylation) [Mycobacterium tuberculosis, Mycobacterium tuberculosis ATCC 25618]; [prokaryotic ubiquitin-like protein]-L-glutamine + H2O -> [prokaryotic ubiquitin-like protein]-L-glutamate + NH3 (the deamidase activity (Dop) renders prokaryotic ubiquitin-like protein Pup competent for conjugation to substrates, which is then carried out by the Pup-ligase PafA. The enzyme catalyzes the nucleophilic attack of water on the terminal carbonyl atom of Pup, releasing ammonium in the case of deamidation or the substrate lysine in case of depupylation) [Mycobacterium tuberculosis, Mycobacterium tuberculosis ATCC 25618]
Function: physiological function (the enzyme is involved in pupylation. Pupylation is a signal for proteasomal degradation in bacteria) [Mycobacterium tuberculosis]
Names used: depupylase [Mycobacterium tuberculosis]; depupylase/deamidase [Mycobacterium tuberculosis]; Dop [Mycobacterium tuberculosis]; Rv2112c (locus name) [Mycobacterium tuberculosis]

Burns, K.E.; McAllister, F.E.; Schwerdtfeger, C.; Mintseris, J.; Cerda-Maira, F.; Noens, E.E.; Wilmanns, M.; Hubbard, S.R.; Melandri, F.; Ovaa, H.; Gygi, S.P.; Darwin, K.H. Mycobacterium tuberculosis prokaryotic ubiquitin-like protein-deconjugating enzyme is an unusual aspartate amidase (2012), J. Biol. Chem., 287, 37522-37529.
Organisms: Mycobacterium tuberculosis, Mycobacterium tuberculosis ATCC 25618
Protein: dop (P9WNU9) [Mycobacterium tuberculosis, Mycobacterium tuberculosis ATCC 25618]
Function: metabolism (the enzyme is critical for the full virulence of Mycobacterium tuberculosis) [Mycobacterium tuberculosis]
Application: pharmacology (the enzyme provides an ideal target for the development of selective chemotherapies) [Mycobacterium tuberculosis]
Names used: Rv2112c (locus name) [Mycobacterium tuberculosis]

Burns, K.E.; Cerda-Maira, F.A.; Wang, T.; Li, H.; Bishai, W.R.; Darwin, K.H. "Depupylation" of prokaryotic ubiquitin-like protein from mycobacterial proteasome substrates (2010), Mol. Cell., 39, 821-827.
Organisms: Mycobacterium tuberculosis, Mycobacterium tuberculosis ATCC 25618
Protein: dop (P9WNU9) [Mycobacterium tuberculosis, Mycobacterium tuberculosis ATCC 25618]
Natural substrates and products: [prokaryotic ubiquitin-like protein]-L-glutamine + H2O -> [prokaryotic ubiquitin-like protein]-L-glutamate + NH3 (the enzyme deamidates the carboxyl-terminal glutamine of Pup to glutamate, preparing it for ligation to target proteins by proteasome accessory factor A (PafA)) [Mycobacterium tuberculosis, Mycobacterium tuberculosis ATCC 25618]
Substrates and products: the enzyme is unable to hydrolyze linear Pup-substrate fusions [Mycobacterium tuberculosis, Mycobacterium tuberculosis ATCC 25618]; N6-([prokaryotic ubiquitin-like protein]-gamma-L-glutamyl)-[His6-myo-inositol-1-phosphate synthetase]-L-lysine + H2O -> [prokaryotic ubiquitin-like protein]-L-glutamate + [His6-myo-inositol-1-phosphate synthetase]-L-lysine [Mycobacterium tuberculosis, Mycobacterium tuberculosis ATCC 25618]; N6-([prokaryotic ubiquitin-like protein]-gamma-L-glutamyl)-[malonyl Co-A acyl carrier protein transacylase]-L-lysine + H2O -> [prokaryotic ubiquitin-like protein]-L-glutamate + [malonyl Co-A acyl carrier protein transacylase]-L-lysine [Mycobacterium tuberculosis, Mycobacterium tuberculosis ATCC 25618]; [prokaryotic ubiquitin-like protein]-L-glutamine + H2O -> [prokaryotic ubiquitin-like protein]-L-glutamate + NH3 (the enzyme deamidates the carboxyl-terminal glutamine of Pup to glutamate) [Mycobacterium tuberculosis, Mycobacterium tuberculosis ATCC 25618]
Cofactors: ATP (the reaction is ATP-dependent, but ATP is not hydrolyzed during the course of the reaction. Both adenosine-5'-[(alpha,beta)-methylene]triphosphate and adenosine 5'-(beta,gamma-imido)triphosphate (AMP-PNP), non-hydrolyzable ATP analogues, can substitute for ATP) [Mycobacterium tuberculosis]
Cloning: recombinant His6-tagged enzyme is highly insoluble when overproduced in Escherichia coli [Mycobacterium tuberculosis]
Names used: deamidase of Pup [Mycobacterium tuberculosis]; Dop [Mycobacterium tuberculosis]; DPUP [Mycobacterium tuberculosis]; Rv2112c (locus name) [Mycobacterium tuberculosis]

Imkamp, F.; Rosenberger, T.; Striebel, F.; Keller, P.M.; Amstutz, B.; Sander, P.; Weber-Ban, E. Deletion of dop in Mycobacterium smegmatis abolishes pupylation of protein substrates in vivo (2010), Mol. Microbiol., 75, 744-754.
Organisms: Mycolicibacterium smegmatis, Mycolicibacterium smegmatis ATCC 700084
Protein: dop (A0QZ49) [Mycolicibacterium smegmatis, Mycolicibacterium smegmatis ATCC 700084]
Substrates and products: [prokaryotic ubiquitin-like protein]-L-glutamine + H2O -> [prokaryotic ubiquitin-like protein]-L-glutamate + NH3 [Mycolicibacterium smegmatis, Mycolicibacterium smegmatis ATCC 700084]
Function: malfunction (generation of a dop deletion mutant in Mycobacterium smegmatis. In the Ddop strain, pupylation is severely impaired and the steady-state levels of proteasomal substrate proteins is drastically increased) [Mycolicibacterium smegmatis]; metabolism (the enzyme is involved in targeted proteasomal degradation) [Mycolicibacterium smegmatis]
Variants: E10A (mutation abolishes Dop activity both in vivo and in vitro) [Mycolicibacterium smegmatis]

Cerda-Maira, F.A.; Pearce, M.J.; Fuortes, M.; Bishai, W.R.; Hubbard, S.R.; Darwin, K.H. Molecular analysis of the prokaryotic ubiquitin-like protein (Pup) conjugation pathway in Mycobacterium tuberculosis (2010), Mol. Microbiol., 77, 1123-1135.
Organisms: Mycobacterium tuberculosis, Mycobacterium tuberculosis ATCC 25618
Protein: dop (P9WNU9) [Mycobacterium tuberculosis, Mycobacterium tuberculosis ATCC 25618]
Function: physiological function (the enzyme is required for full virulence of Mycobacterium tuberculosis) [Mycobacterium tuberculosis]
Names used: Dop [Mycobacterium tuberculosis]

ึzcelik, D.; Barandun, J.; Schmitz, N.; Sutter, M.; Guth, E.; Damberger, F.F.; Allain, F.H.; Ban, N.; Weber-Ban, E. Structures of Pup ligase PafA and depupylase Dop from the prokaryotic ubiquitin-like modification pathway (2012), Nat. Commun., 3, 1014.
Organisms: Acidothermus cellulolyticus, Acidothermus cellulolyticus ATCC 43068
Protein: dop (A0LU48), pup (A0LU49) [Acidothermus cellulolyticus, Acidothermus cellulolyticus ATCC 43068]
Function: metabolism (pupylation is a posttranslational protein modification occurring in mycobacteria and other actinobacteria that is functionally analogous to ubiquitination) [Acidothermus cellulolyticus]
Crystal structure: crystal structure of the enzyme with ATP, protein (Pup) ligase PafA and the depupylase/deamidase Dop are are close structural homologues [Acidothermus cellulolyticus]; structure of full-length Dop, to 2.6 A resolution and to 2.85 A resolution in complex with ATP. The active site is located on the concave surface of the beta-sheet with the nucleotide bound in a deep pocket. A conserved groove leading into the active site could play a role in Pup-binding [Acidothermus cellulolyticus]
Names used: deamidase/depupylase Dop [Acidothermus cellulolyticus]

Striebel, F.; Imkamp, F.; Sutter, M.; Steiner, M.; Mamedov, A.; Weber-Ban, E. Bacterial ubiquitin-like modifier Pup is deamidated and conjugated to substrates by distinct but homologous enzymes (2009), Nat. Struct. Mol. Biol., 16, 647-651.
Organisms: Mycobacterium tuberculosis, Mycobacterium tuberculosis ATCC 25618
Protein: dop (P9WNU9) [Mycobacterium tuberculosis, Mycobacterium tuberculosis ATCC 25618]
Natural substrates and products: [prokaryotic ubiquitin-like protein]-L-glutamine + H2O -> [prokaryotic ubiquitin-like protein]-L-glutamate + NH3 (the enzyme deamidates prokaryotic ubiquitin-like protein (Pup) on the C-terminal glutamine, thereby rendering Pup competent for conjugation) [Mycobacterium tuberculosis, Mycobacterium tuberculosis ATCC 25618]
Substrates and products: [prokaryotic ubiquitin-like protein]-L-glutamine + H2O -> [prokaryotic ubiquitin-like protein]-L-glutamate + NH3 [Mycobacterium tuberculosis, Mycobacterium tuberculosis ATCC 25618]
Cofactors: ATP (deamidation requires ATP as a cofactor but not its hydrolysis) [Mycobacterium tuberculosis]
Function: metabolism (the enzyme is involved in pupylation) [Mycobacterium tuberculosis]
Cloning: the dop gene is cloned with a C-terminal His6-tag, expression in Escherichia coli [Mycobacterium tuberculosis]
Purification: recombinant enzyme expressed in Escherichia coli [Mycobacterium tuberculosis]
Names used: Dop [Mycobacterium tuberculosis]; Rv2112 (locus name) [Mycobacterium tuberculosis]

Hecht, N.; Gur, E. Development of a fluorescence anisotropy-based assay for Dop, the first enzyme in the pupylation pathway (2015), Anal. Biochem., 485, 97-101.
Organisms: Mycolicibacterium smegmatis, Mycolicibacterium smegmatis ATCC 700084
Protein: dop (A0QZ49) [Mycolicibacterium smegmatis, Mycolicibacterium smegmatis ATCC 700084]
Application: analysis (development of an in vitro activity assay for Dop, based on fluorescence anisotropy measurements. The assay is simple, sensitive, and compatible with a high-throughput format for screening purposes. It can be reliably and conveniently used for detailed kinetic measurements of Dop activity and can be employed with other Dop enzymes) [Mycolicibacterium smegmatis]

Imkamp, F.; Striebel, F.; Sutter, M.; Ozcelik, D.; Zimmermann, N.; Sander, P.; Weber-Ban, E. Dop functions as a depupylase in the prokaryotic ubiquitin-like modification pathway (2010), EMBO Rep., 11, 791-797.
Organisms: Mycobacterium tuberculosis, Mycobacterium tuberculosis H37Rv
Protein: dop (P9WNU9) [Mycobacterium tuberculosis, Mycobacterium tuberculosis H37Rv]
Substrates and products: enzyme acts as a depupylase in the Pup proteasome system in vivo and in vitro. Dop removes prokaryotic ubiquitin-like protein Pup from substrates by specific cleavage of the isopeptide bond [Mycobacterium tuberculosis, Mycobacterium tuberculosis H37Rv]; [prokaryotic ubiquitin-like protein]-L-glutamine + H2O -> [prokaryotic ubiquitin-like protein]-L-glutamate + NH3 [Mycobacterium tuberculosis, Mycobacterium tuberculosis H37Rv]
Function: physiological function (the depupylation reaction can be enhanced by the unfolding activity of the mycobacterial proteasomal ATPase Mpa) [Mycobacterium tuberculosis]
Names used: depupylase [Mycobacterium tuberculosis]; Dop [Mycobacterium tuberculosis]; Pup deamidase [Mycobacterium tuberculosis]

Barandun, J.; Damberger, F.F.; Delley, C.L.; Laederach, J.; Allain, F.H.; Weber-Ban, E. Prokaryotic ubiquitin-like protein remains intrinsically disordered when covalently attached to proteasomal target proteins (2017), BMC Struct. Biol., 17, doi: 10.1186/s12900-017-0072-1 .
Organisms: Mycobacterium tuberculosis
Function: physiological function (increased levels of Dop rescues pupylated substrates from destruction by removal of Pup)
Names used: deamidase of Pup; Dop

Zhang, S.; Burns-Huang, K.; Janssen, G.; Li, H.; Ovaa, H.; Hedstrom, L.; Darwin, K. Mycobacterium tuberculosis proteasome accessory factor A (PafA) can transfer prokaryotic ubiquitin-like protein (Pup) between substrates (2017), mBio, 8, e00122-17 .
Organisms: Mycolicibacterium smegmatis
Function: metabolism (PafA and depupylase Dop are each required for the full virulence of Mycobacterium tuberculosis)

Elharar, Y.; Roth, Z.; Hecht, N.; Rotkopf, R.; Khalaila, I.; Gur, E. Posttranslational regulation of coordinated enzyme activities in the Pup-proteasome system (2016), Proc. Natl. Acad. Sci. USA, 113, E1605-E1614.
Organisms: Mycolicibacterium smegmatis, Mycolicibacterium smegmatis ATCC 700084
Protein: dop (A0QZ49) [Mycolicibacterium smegmatis, Mycolicibacterium smegmatis ATCC 700084]
Function: metabolism (tight Pup binding and the limited degree of interaction of the enzyme (Dop) with high-molecular-weight pupylated proteins results in preferred Pup deamidation over protein depupylation by this enzyme. Under starvation conditions, when accelerated protein pupylation is required, this bias is intensified by depletion of free Dop molecules, thereby minimizing the chance of depupylation. In contrast to Dop (deamidase of Pup), PafA (proteasome accessory factor A), presents a distinct preference for highmolecular-weight protein substrates. As such, PafA and Dop act in concert, rather than canceling each other's activity, to generate a high-molecular-weight pupylome. This bias in pupylome molecular weight distribution is consistent with the proposed nutritional role of the Pup-proteasome system (PPS) under starvation conditions) [Mycolicibacterium smegmatis]
Names used: deamidase of Pup [Mycolicibacterium smegmatis]; Dop [Mycolicibacterium smegmatis]

Hecht, N.; Gur, E. Development of a fluorescence anisotropy-based assay for Dop, the first enzyme in the pupylation pathway (2015), Anal. Biochem., 485, 97-101 .
Organisms: Acidothermus cellulolyticus, Acidothermus cellulolyticus 11B, Acidothermus cellulolyticus ATCC 43068, Mycobacterium tuberculosis, Mycolicibacterium smegmatis
Protein: dop (A0LU48) [Acidothermus cellulolyticus, Acidothermus cellulolyticus 11B, Acidothermus cellulolyticus ATCC 43068]
Substrates and products: [prokaryotic ubiquitin-like protein]-fluorescein-5-carboxamide-L-lysine + H2O -> [prokaryotic ubiquitin-like protein]-L-lysine + 5-carboxyfluorescein (hydrolysis of the isopeptide bond in Pup-Fl and release the fluorescein-5-carboxamide lysine moiety) [Mycolicibacterium smegmatis, Acidothermus cellulolyticus, Acidothermus cellulolyticus 11B, Acidothermus cellulolyticus ATCC 43068]
Cofactors: ATP [Mycobacterium tuberculosis, Acidothermus cellulolyticus]; ATP (Kapp: 0.0089 mM) [Mycolicibacterium smegmatis]
KM: 0.001 mM for [prokaryotic ubiquitin-like protein]-fluorescein-5-carboxamide-L-lysine (pH 8.0, 23°C) [Mycolicibacterium smegmatis]
Function: physiological function (the Pup-proteasome enzymes are essential for full virulence and persistence in the mammalian host) [Mycobacterium tuberculosis]
Variants: D95A (inactive mutant enzyme) [Mycolicibacterium smegmatis, Acidothermus cellulolyticus]
Cloning: expressed in Escherichia coli ER2566 from plasmid pET11a [Mycolicibacterium smegmatis, Acidothermus cellulolyticus]
Application: drug development (the Pup-proteasome enzymes are essential for full virulence and persistence in the mammalian host. As such, the Pup-proteasome enzymes are potential targets for development of antituberculosis therapeutics. Such development requires sensitive and robust assays for measurements of enzymatic activities and the effect of examined inhibitors. An in vitro activity assay for Dop, the first enzyme in the Pup-proteasome system is described, that is ased on fluorescence anisotropy measurements. This assay is simple, sensitive, and compatible with a high-throughput format for screening purposes and can be reliably and conveniently used for detailed kinetic measurements of Dop activity) [Mycobacterium tuberculosis]

Eustis, I.C.; Huang, J.; Pilkerton, M.E.; Whedon, S.D.; Chatterjee, C. A time-resolved Foerster resonance energy transfer assay to measure activity of the deamidase of the prokaryotic ubiquitin-like protein (2015), Anal. Biochem., 487, 27-29 .
Organisms: Corynebacterium glutamicum, Corynebacterium glutamicum ATCC 13032, Mycobacterium tuberculosis
Protein: pafA (Q8NQE1) [Corynebacterium glutamicum, Corynebacterium glutamicum ATCC 13032]
Cofactors: ATP (absolutely required for enzyme function) [Mycobacterium tuberculosis, Corynebacterium glutamicum]
Inhibitors (-): in order to facilitate high-throughput screens for Dop inhibitors, a time-resolved Förster resonance energy transfer-based assay for enzyme (Dop) function is deleveloped. The time-resolved Förster resonance energy transfer-based assay is successfully applied to determine the Michaelis constant for ATP-binding and to test the co-factor tolerance of the enzyme [Corynebacterium glutamicum, Mycobacterium tuberculosis]
kcat/KM: in order to facilitate high-throughput screens for Dop inhibitors, a time-resolved Förster resonance energy transfer-based assay for enzyme (Dop) function is deleveloped. The time-resolved Förster resonance energy transfer-based assay is successfully applied to determine the Michaelis constant for ATP-binding and to test the co-factor tolerance of the enzyme [Corynebacterium glutamicum]; in order to facilitate high-throughput screens for inhibitors, a time-resolved Förster resonance energy transfer-based assay for enzyme (Dop) function is deleveloped. The time-resolved Förster resonance energy transfer-based assay is successfully applied to determine the Michaelis constant for ATP-binding and to test the co-factor tolerance of the enzyme [Mycobacterium tuberculosis]
Function: metabolism (the enzyme is essential for the infectivity of Mycobacterium tuberculosisis) [Mycobacterium tuberculosis]
pH optimum: 7.4 (assay at) [Mycobacterium tuberculosis, Corynebacterium glutamicum]
Temperature optimum: 37 °C (assay at) [Mycobacterium tuberculosis, Corynebacterium glutamicum]
Application: medicine (since Dop is necessary for persistent infection by Mycobacterium tuberculosis, its selective inhibition holds potential for tuberculosis therapy) [Mycobacterium tuberculosis]
Names used: deamidase of Pup [Mycobacterium tuberculosis, Corynebacterium glutamicum]; Dop [Mycobacterium tuberculosis, Corynebacterium glutamicum]

Barandun, J.; Damberger, F.; Delley, C.; Laederach, J.; Allain, F.; Weber-Ban, E. Prokaryotic ubiquitin-like protein remains intrinsically disordered when covalently attached to proteasomal target proteins (2017), BMC Struct. Biol., 17, 1-12 .
Organisms: Mycobacterium tuberculosis
Function: physiological function (increased levels of Dop rescues pupylated substrates from destruction by removal of Pup)
Names used: deamidase of Pup; Dop

Bolten, M.; Vahlensieck, C.; Lipp, C.; Leibundgut, M.; Ban, N.; Weber-Ban, E. Depupylase Dop requires inorganic phosphate in the active site for catalysis (2017), J. Biol. Chem., 292, 4044-4053 .
Organisms: Acidothermus cellulolyticus, Acidothermus cellulolyticus 11B, Acidothermus cellulolyticus ATCC 43068
Protein: dop (A0LU48) [Acidothermus cellulolyticus, Acidothermus cellulolyticus 11B, Acidothermus cellulolyticus ATCC 43068]
Cofactors: ADP (although the enzyme does not turn over ATP stoichiometrically with substrate, the active site nucleotide species in the enzyme is ADP and inorganic phosphate rather than ATP. Non-hydrolyzable analogs of ATP cannot support the enzymatic reaction) [Acidothermus cellulolyticus]; ATP (although the enzyme does not turn over ATP stoichiometrically with substrate, the active site nucleotide species in the enzyme is ADP and inorganic phosphate rather than ATP. Non-hydrolyzable analogs of ATP cannot support the enzymatic reaction) [Acidothermus cellulolyticus]
Crystal structure: sitting drop vapor diffusion method [Acidothermus cellulolyticus]
Cloning: expressed from isopropyl beta-D-1-thiogalactopyranoside-inducible pET21 vector in Escherichia coli Rosetta [Acidothermus cellulolyticus]

Laederach, J.; Cui, H.; Weber-Ban, E. Pupylated proteins are subject to broad proteasomal degradation specificity and differential depupylation (2019), PLoS ONE, 14, e0215439 .
Organisms: Mycolicibacterium smegmatis, Mycolicibacterium smegmatis ATCC 700084
Protein: dop (A0QZ49) [Mycolicibacterium smegmatis, Mycolicibacterium smegmatis ATCC 700084]
Substrates and products: steric hindrance in positioning the isopeptide bond in the active site of Dop might be responsible for the observed differences in depupylation rather than differences in the overall affinity of pupylated substrate for Dop [Mycolicibacterium smegmatis, Mycolicibacterium smegmatis ATCC 700084]
Names used: deamidase/depupylase [Mycolicibacterium smegmatis]; depupylase Dop [Mycolicibacterium smegmatis]; Dop [Mycolicibacterium smegmatis]

Yoo, J.; Kahne, S.; Darwin, K. A conserved loop sequence of the proteasome system depupylase Dop regulates substrate selectivity in Mycobacterium tuberculosis (2022), J. Biol. Chem., 298, 102478.
Organisms: Mycobacterium tuberculosis, Mycobacterium tuberculosis H37Rv
Protein: dop (P9WNU9) [Mycobacterium tuberculosis, Mycobacterium tuberculosis H37Rv]
Natural substrates and products: [prokaryotic ubiquitin-like protein]-gamma-L-glutamyl-[Bcp protein]-L-lysine + H2O -> [prokaryotic ubiquitin-like protein]-L-glutamate + [Bcp protein]-L-lysine [Mycobacterium tuberculosis]; [prokaryotic ubiquitin-like protein]-gamma-L-glutamyl-[FabD protein]-L-lysine + H2O -> [prokaryotic ubiquitin-like protein]-L-glutamate + [FabD protein]-L-lysine [Mycobacterium tuberculosis, Mycobacterium tuberculosis H37Rv]; [prokaryotic ubiquitin-like protein]-gamma-L-glutamyl-[FadA protein]-L-lysine + H2O -> [prokaryotic ubiquitin-like protein]-L-glutamate + [FadA protein]-L-lysine [Mycobacterium tuberculosis]; [prokaryotic ubiquitin-like protein]-gamma-L-glutamyl-[FusA protein]-L-lysine + H2O -> [prokaryotic ubiquitin-like protein]-L-glutamate + [FusA protein]-L-lysine [Mycobacterium tuberculosis]; [prokaryotic ubiquitin-like protein]-gamma-L-glutamyl-[GlmU protein]-L-lysine + H2O -> [prokaryotic ubiquitin-like protein]-L-glutamate + [GlmU protein]-L-lysine [Mycobacterium tuberculosis]; [prokaryotic ubiquitin-like protein]-gamma-L-glutamyl-[Icl protein]-L-lysine + H2O -> [prokaryotic ubiquitin-like protein]-L-glutamate + [Icl protein]-L-lysine [Mycobacterium tuberculosis, Mycobacterium tuberculosis H37Rv]; [prokaryotic ubiquitin-like protein]-gamma-L-glutamyl-[Ino1 protein]-L-lysine + H2O -> [prokaryotic ubiquitin-like protein]-L-glutamate + [Ino1 protein]-L-lysine [Mycobacterium tuberculosis]; [prokaryotic ubiquitin-like protein]-gamma-L-glutamyl-[KasA protein]-L-lysine + H2O -> [prokaryotic ubiquitin-like protein]-L-glutamate + [KasA protein]-L-lysine [Mycobacterium tuberculosis, Mycobacterium tuberculosis H37Rv]; [prokaryotic ubiquitin-like protein]-gamma-L-glutamyl-[LeuD protein]-L-lysine + H2O -> [prokaryotic ubiquitin-like protein]-L-glutamate + [LeuD protein]-L-lysine [Mycobacterium tuberculosis]; [prokaryotic ubiquitin-like protein]-gamma-L-glutamyl-[Log protein]-L-lysine + H2O -> [prokaryotic ubiquitin-like protein]-L-glutamate + [Log protein]-L-lysine [Mycobacterium tuberculosis, Mycobacterium tuberculosis H37Rv]; [prokaryotic ubiquitin-like protein]-gamma-L-glutamyl-[Mpa protein]-L-lysine + H2O -> [prokaryotic ubiquitin-like protein]-L-glutamate + [Mpa protein]-L-lysine [Mycobacterium tuberculosis]; [prokaryotic ubiquitin-like protein]-gamma-L-glutamyl-[Mtra protein]-L-lysine + H2O -> [prokaryotic ubiquitin-like protein]-L-glutamate + [MtrA protein]-L-lysine [Mycobacterium tuberculosis]; [prokaryotic ubiquitin-like protein]-gamma-L-glutamyl-[MurA protein]-L-lysine + H2O -> [prokaryotic ubiquitin-like protein]-L-glutamate + [MurA protein]-L-lysine [Mycobacterium tuberculosis]; [prokaryotic ubiquitin-like protein]-gamma-L-glutamyl-[NuoE protein]-L-lysine + H2O -> [prokaryotic ubiquitin-like protein]-L-glutamate + [NuoE protein]-L-lysine [Mycobacterium tuberculosis]; [prokaryotic ubiquitin-like protein]-gamma-L-glutamyl-[PafA protein]-L-lysine + H2O -> [prokaryotic ubiquitin-like protein]-L-glutamate + [PafA protein]-L-lysine [Mycobacterium tuberculosis]; [prokaryotic ubiquitin-like protein]-gamma-L-glutamyl-[PanB protein]-L-lysine + H2O -> [prokaryotic ubiquitin-like protein]-L-glutamate + [PanB protein]-L-lysine [Mycobacterium tuberculosis, Mycobacterium tuberculosis H37Rv]; [prokaryotic ubiquitin-like protein]-gamma-L-glutamyl-[PhoH2 protein]-L-lysine + H2O -> [prokaryotic ubiquitin-like protein]-L-glutamate + [PhoH2 protein]-L-lysine [Mycobacterium tuberculosis]; [prokaryotic ubiquitin-like protein]-gamma-L-glutamyl-[RecA protein]-L-lysine + H2O -> [prokaryotic ubiquitin-like protein]-L-glutamate + [RecA protein]-L-lysine [Mycobacterium tuberculosis]; [prokaryotic ubiquitin-like protein]-gamma-L-glutamyl-[Rv0073 protein]-L-lysine + H2O -> [prokaryotic ubiquitin-like protein]-L-glutamate + [Rv0073 protein]-L-lysine [Mycobacterium tuberculosis]; [prokaryotic ubiquitin-like protein]-gamma-L-glutamyl-[Rv2859c protein]-L-lysine + H2O -> [prokaryotic ubiquitin-like protein]-L-glutamate + [Rv2859c protein]-L-lysine [Mycobacterium tuberculosis]
Natural substrates and products: [prokaryotic ubiquitin-like protein]-gamma-L-glutamyl-[SahH protein]-L-lysine + H2O -> [prokaryotic ubiquitin-like protein]-L-glutamate + [SahH protein]-L-lysine [Mycobacterium tuberculosis]
Variants: complementation of a Dop deletion strain with a variant deleted for the coding sequence for the 24 most conserved amino acids leads to a reduced pupylome. Smaller amino acid deletions in the Dop loop also results in decreased pupylome abundance. Deletions nearer to the amino terminus have greater decreases in pupylome levels. A strain producing Dop lacking the amino acids tryptophan, aspartate, tyrosine, glutamate, and valine has the most similar pupylome to the variant deleted for the coding sequence for the 24 most conserved amino acids [Mycobacterium tuberculosis]
Names used: depupylase [Mycobacterium tuberculosis]; Dop [Mycobacterium tuberculosis]